microRNA: hsa-miR-383-3p
Species: Homo sapiens
Database: miRTarBase
Content: experimentally tested microRNA to target interactions; genes are those of the organism named

Repressed targets with strong evidence (4):
- CD180 (CD180 molecule): Luciferase reporter assay, Western blotting, Immunohistochemistry (IHC), Immunofluorescence, qRT-PCR, ELISA; PMID 33219747
- POMC (proopiomelanocortin): Luciferase reporter assay, qRT-PCR; PMID 31847355
- PRDX3 (peroxiredoxin 3): qRT-PCR, Western blotting (site UUCUGAUCA); PMID 33747176
- PRPF31 (pre-mRNA processing factor 31): Luciferase reporter assay, qRT-PCR, Western blot, Immuno-precipitation; PMID 26606907

Weak evidence from HITS-CLIP, PMID 19536157 (14):
CCDC59, COLEC10, ESCO1, FSTL3, FUT4, GOLGA6A, GOLGA6B, GOLGA8B, GPSM2, MRPL41, MS4A1, PGPEP1, RAD54L2, RETSAT

Weak evidence from HITS-CLIP, PMID 23313552 (47):
GOLGA3, TTC21B, TMPRSS12, ANKFY1, GP5, ZYG11A, ZNF749, RAB4A, SNRPD3, TNFRSF13C, FNDC3B, DBR1, RPL24, TACO1, GARIN1A, MLXIP, ZNF17, COX18, SIT1, SERINC3, SLC1A5, GPBP1, MANSC1, SNRPD1, QPCTL,
FUT2, PJVK, EVI5, SLC2A5, ZNF286B, AGTRAP, ITGA5, DSN1, YME1L1, NCMAP, FBXO45, SLC35A3, ZNF548, ADIPOQ, OTUD7B, EPG5, PNMA2, CARD8, FYTTD1, CEP104, CHEK1, TMEM120B

Weak evidence from HITS-CLIP, PMID 23824327 (272):
AFG2A, FBXO36, DNAJC10, SCUBE3, AGO3, BSPRY, TRAPPC2, POLA2, ZNF107, DHX33, PDE11A, SUMO1, PRECSIT, NTPCR, RNF24, ANGPT4, ZC3H12B, EXOSC2, MED16, CDH7, ATP1B4, NCKIPSD, PLEKHA1, IGSF6, YES1,
ZNF264, FAM186A, MOB3A, TMPPE, MRPS16, CCL16, TNFSF15, PIP4P2, MRPS17, OR7D2, BAZ2B, VPS8, MALL, SLC29A4, UBE2D4, GLP2R, SLC25A34, LRIG2, WWTR1, FAT3, ZNF280C, SNX1, SSR3, GGCX, CRIPT,
PPTC7, NHLRC2, RESF1, RILPL1, MICA, SPRING1, ZSCAN22, SLU7, WHAMM, RDH10, TTC39B, FAHD1, POPDC1, REPS2, ZDHHC20, RPL7L1, ZNF770, ANGEL2, TAF1, LEPROTL1, SFT2D2, PLEKHH1, CACFD1, CLSTN1, SH3D19,
TASOR, SLC35E2A, NUDCD2, GCNT4, GINM1, ELP2, ATP5F1A, GRWD1, GJD3, CYP20A1, GSDMA, CLEC17A, MORN4, EIF1AD, CDKL1, WDR75, SLC16A13, OSBPL10, ZNF783, ZNF451, EMP2, BPNT1, SLC1A2, MAPKAPK5, IKZF3,
TIMM10B, MCF2L2, ERCC6L2, KLHL40, BZW1, EIF2S3, ARSB, MOB1B, PTDSS2, KCNK5, GLRX2, ZNF124, CLEC7A, ARMH3, LONRF2, SUGT1, TMEM91, DARS1, PSMB2, PLD6, UBE2F, IGF2R, STIL, THAP5, TMEM216,
SPTLC3, MOCS3, LINC00598, TMED8, POLR3D, RASSF9, HOOK3, MARCHF6, MLH1, TRUB2, PPM1D, PDE12, PRPF6, KLHL26, TOR1AIP2, MICOS10, PCBD2, DDX19A, ULK2, SLC33A1, SYNJ2, ARSK, CAPN7, ATL3, FRRS1,
LRPAP1, CHMP1B, EBNA1BP2, CEP43, BRMS1L, TMEM239, NOL9, KLHL21, FPR1, CCL22, AHR, GMPS, APOBEC3F, TMEM236, LRRC47, RHOF, DCTN3, PAK4, INMT, TRPM6, ACAA2, TRMT9B, CCDC122, R3HDM2, ZNF726,
ZNF701, HUS1, SLC10A6, SLFN12L, NEK4, PDE6B, PHLDA3, PDPK1, SHROOM3, PPM1L, PAQR5, ZNF716, ING1, PDE7A, NDUFA7, CEP97, NPR1, ANAPC16, TTC9C, ZNF708, CRISPLD2, LLGL1, NKRF, XKR4, DEFB105A,
RBMS2, NDUFA10, BCL10, TRIM66, PDF, TG, PTRH2, GSK3B, PLEKHA3, DEFB105B, HSD17B12, CPM, RBBP4, MRO, AKAP5, SPINDOC, SHOC2, LRCH3, OSBPL2, ITGB3, MTMR10, INAVA, FAM151B, MACF1, ULBP3,
WDR31, CRTAP, PAPOLA, MSRB2, NAV1, ACOX1, KLLN, NMNAT1, ZNF260, STRN3, CCNF, CPSF2, GATA6, IREB2, TAF1B, PTGIS, WIPF2, PMPCA, ZBTB3, ATP6V0E1, VCPIP1, DNAL1, WIZ, TOX4, ACAP2,
CPE, DESI1, COL8A1, TMEM67, ZFAND4, TLN1, GTF3C6, OLR1, CYP51A1, APTX, NICN1, SRP19, GSPT1, ZNF490, SS18, HSPA14, ABI2, ZSCAN29, HECTD3, KNL1, PCNP, SNTN

Weak evidence from HITS-CLIP, PMID 24906430 (1):
CLASP1

Weak evidence from HITS-CLIP, PMID 27418678 (7):
- NRIP3 (nuclear receptor interacting protein 3)
- RBM43 (RNA binding motif protein 43)
- MATN3 (matrilin 3)
- SHISA2 (shisa family member 2)
- TVP23C (trans-golgi network vesicle protein 23 homolog C)
- ARL5C (ARF like GTPase 5C)
- PHETA1 (PH domain containing endocytic trafficking adaptor 1)

Weak evidence from PAR-CLIP, PMID 20371350 (3):
TUBB2A, ZNF45, LBR

Weak evidence from PAR-CLIP, PMID 21572407 (16):
- ZMAT4 (zinc finger matrin-type 4)
- C18orf32 (chromosome 18 open reading frame 32)
- TJP1 (tight junction protein 1)
- TENT4B (terminal nucleotidyltransferase 4B)
- MSI2 (musashi RNA binding protein 2)
- FOSL2 (FOS like 2, AP-1 transcription factor subunit)
- KLF8 (KLF transcription factor 8)
- KPNA1 (karyopherin subunit alpha 1)
- CCNE1 (cyclin E1)
- CD3D (CD3 delta subunit of T-cell receptor complex)
- GFPT1 (glutamine--fructose-6-phosphate transaminase 1)
- SEPHS1 (selenophosphate synthetase 1)
- NUCKS1 (nuclear casein kinase and cyclin dependent kinase substrate 1)
- KLF17 (KLF transcription factor 17)
- CBX5 (chromobox 5)
- MTHFR (methylenetetrahydrofolate reductase)

Weak evidence from PAR-CLIP, PMID 22012620 (3):
- RNF103-CHMP3 (RNF103-CHMP3 readthrough)
- CHMP3 (charged multivesicular body protein 3)
- TMEM164 (transmembrane protein 164)

Weak evidence from PAR-CLIP, PMID 22100165 (2):
- STOX2 (storkhead box 2)
- STX16 (syntaxin 16)

Weak evidence from PAR-CLIP, PMID 23446348 (14):
PHACTR2, TIGIT, TNPO3, MED28, LSG1, ZCCHC8, XIAP, BAG5, ADAMTS4, IRAK3, JARID2, ZNF354B, AEN, AVL9

Weak evidence from PAR-CLIP, PMID 23592263 (17):
- ZNF584 (zinc finger protein 584)
- SEC61A1 (SEC61 translocon subunit alpha 1)
- ACADL (acyl-CoA dehydrogenase long chain)
- NAA40 (N-alpha-acetyltransferase 40, NatD catalytic subunit)
- TBXA2R (thromboxane A2 receptor)
- PHAX (phosphorylated adaptor for RNA export)
- URM1 (ubiquitin related modifier 1)
- CHAC1 (ChaC glutathione specific gamma-glutamylcyclotransferase 1)
- FIZ1 (FLT3 interacting zinc finger 1)
- NUP43 (nucleoporin 43)
- ZBTB5 (zinc finger and BTB domain containing 5)
- SEC24A (SEC24 homolog A, COPII component)
- RAD21 (RAD21 cohesin complex component)
- VHL (von Hippel-Lindau tumor suppressor)
- GRINA (glutamate ionotropic receptor NMDA type subunit associated protein 1)
- B2M (beta-2-microglobulin)
- TRAM2 (translocation associated membrane protein 2)

Weak evidence from PAR-CLIP, PMID 24398324 (1):
ZBTB34

Weak evidence from PAR-CLIP, PMID 26701625 (8):
CAPN5 ING4 PHACTR4 SLC37A2 SLC7A5 TNRC18 TPI1 VPS52

Weak evidence from PAR-CLIP, PMID 27292025 (13):
ARHGEF39, CGNL1, CLPB, GXYLT2, HOXA10, POLH, RAB5B, SERTAD1, SURF2, TRAPPC2B, USP6NL, ZDHHC24, ZNF713
